Relations of Homo sapiens OGFRL1 in Comparative Toxicogenomics Database, through Pathway Commons
Pathway Commons computed the links between genes from records about chemicals. Many just mean that two genes share a chemical or a treatment in the cited papers.

OGFRL1 has its expression controlled by NOG [PMID 27188386]; TGFB1 [PMID 30165855].
OGFRL1 is affected by 17beta-estradiol [PMID 20823114, 21185374, 30165855]; 2,2',4,4'-Tetrabromodiphenyl ether [PMID 19095052]; 2,3,7,8-tetrachlorodibenzodioxine [PMID 21570461, 22574217]; 5-azacytidine [PMID 20823114]; CGP 52608 [PMID 28238834]; Copper [PMID 20971185]; N(alpha)-methyl-L-tryptophan [PMID 31054353]; N-methyl-4-phenylpyridinium [PMID 24810058]; S-(1,2-dichlorovinyl)-L-cysteine [PMID 35811015]; acrolein [PMID 32699268]; aflatoxin B1 [PMID 27153756]; all-trans-retinoic acid [PMID 21934132, 23724009, 33167477]; alpha-pinene [PMID 32699268]; aristolochic acid A [PMID 33212167]; bisphenol A [PMID 22576693, 25181051, 29275510, 32145629, 34947998]; bucladesine [PMID 20823114]; butanal [PMID 26079696]; cisplatin [PMID 27392435, 27594783]; cobalt dichloride [PMID 19320972]; copper(II) sulfate [PMID 19549813]; cyclosporin A [PMID 25562108]; dexamethasone [PMID 25047013]; dorsomorphin [PMID 27188386]; doxorubicin [PMID 29803840]; ethyl methanesulfonate [PMID 23649840].
OGFRL1 is affected by formaldehyde [PMID 23649840]; ivermectin [PMID 32959892]; lead(0) [PMID 28903495]; lipopolysaccharide [PMID 35811015]; medroxyprogesterone acetate [PMID 20823114]; methyl methanesulfonate [PMID 23649840]; methylarsonous acid [PMID 23487506]; methylmercury chloride [PMID 23179753, 28001369]; nickel dichloride [PMID 17312168]; ochratoxin A [PMID 30559759]; ozone [PMID 32699268]; paracetamol [PMID 29067470, 33387578]; phenobarbital [PMID 19159669, 23091169]; phenylmercury acetate [PMID 26272509, 27188386]; potassium chromate [PMID 22714537]; quercetin [PMID 21632981]; silicon dioxide [PMID 25895662]; sunitinib [PMID 31533062]; torcetrapib [PMID 23228038]; trichostatin A [PMID 24935251]; triclosan [PMID 30510588]; urethane [PMID 28818685]; valproic acid [PMID 23179753, 24935251, 28001369, 29154799]; volatile organic compound [PMID 32699268].
OGFRL1 is in a complex with RORA.